MGST1: innate immunity interactions
Curated in InnateDB. Organism: Homo sapiens.

LTC4S interacts with MGST1 (physical association). two hybrid, PMID 8954909